Type: protein
Organism: Homo sapiens

Targets:
- [this protein] up-regulates ROS (stimulus). PMID 17237347
- [this protein] up-regulates the quantity of superoxide (small molecule) by chemical modification. PMID 17237347

Regulator: NOX5
Identifier: Q96PH1
Protein name: NADPH oxidase 5